# Cys-Gly metallodipeptidase DUG1
KEGG ortholog K15428
Symbol: DUG1
EC: 3.4.13.-

Reactions catalysed
* Cys-Gly + H2O <=> L-Cysteine + Glycine (R00899)
* R-S-Cysteinylglycine + H2O <=> S-Substituted L-cysteine + Glycine (R04951)

Pathways
* Glutathione metabolism (map00480)
* Metabolic pathways (map01100)

Functional classification
* KEGG Orthology (KO) > Brite Hierarchies > Protein families: metabolism > Peptidases and inhibitors
* Peptidases and inhibitors > Metallo peptidases > Family M20

Genes in model organisms
* Saccharomyces cerevisiae (budding yeast): DUG1
* Schizosaccharomyces pombe (fission yeast): dug1

Cross-references
* COG: COG0624

References
* Kaur H et al. Dug1p Is a Cys-Gly peptidase of the gamma-glutamyl cycle of Saccharomyces cerevisiae and represents a novel family of Cys-Gly peptidases. J Biol Chem 284:14493-502 (2009) doi:10.1074/jbc.M808952200
